N-Carbamoyl-L-aspartate (cpd00343) in ModelSEED biochemistry

formula C5H6N2O5, charge -2, mass 174.0; SMILES NC(=O)N[C@@H](CC(=O)[O-])C(=O)[O-]; InChIKey HLKXYZVTANABHZ-REOHCLBHSA-L

Synonyms: L-ureidosuccinate; N-carbamoyl-L-aspartate dianion; carbamoyl-aspartate; carbamyl-L-aspartate; carbamyl-aspartate; carbamyul-L-aspartate; carbamyul-aspartate

KEGG C00438; MetaCyc CARBAMYUL-L-ASPARTATE; ChEBI 32814; BiGG cbasp

Formed in:
- L-Aspartate + Carbamoylphosphate <=> Phosphate + H+ + N-Carbamoyl-L-aspartate (rxn01018, EC 2.1.3.2)
- H2O + S-Dihydroorotate <=> H+ + N-Carbamoyl-L-aspartate (rxn01465, EC 3.5.2.3)
- H2O + L-5-Carboxymethylhydantoin <=> H+ + N-Carbamoyl-L-aspartate (rxn01638, EC 3.5.2.4)
- N-Carbamoyl-L-aspartate [outside] <=> N-Carbamoyl-L-aspartate [inside] (rxn09824)
- Carbamoylphosphate + Aspartate <=> Phosphate + H+ + N-Carbamoyl-L-aspartate (rxn34027, EC 2.1.3.2)
Consumed in:
- H2O + 2 H+ + N-Carbamoyl-L-aspartate => CO2 + NH3 + L-Aspartate (rxn00341, EC 3.5.1.7)
- N-Carbamoyl-L-aspartate <=> H2O + dihydroorotate (rxn11157)
- 0.5 O2 + H+ + N-Carbamoyl-L-aspartate => 2 H2O + Orotate (rxn34028, EC 1.3.3.1, 3.5.2.3)